Text mining of the figure suggests these Homo sapiens genes: FZD4, NMUR1, LPAR3, LGR6, MRGPRX3, MRGPRX4, GPR151, OXER1, GPRC6A, MRGPRX1, VN1R17P, GPR166P, GRM1, GRM2, GRM3, GRM4, GRM5, GRM6, GRM7, GRM8, CASR, GABBR1, GABBR2, GPR156, GPR158, GPR179, GPRC5A, GPRC5B, GPRC5C, GPRC5D, ATP8A2, ADCY1, ADCY2, ADCY3, ADCY4, ADCY5, ADCY6, ADCY7, ADCY8, ADCY9, ADCY10, GNAS, GNAL, VEGFA, VEGFB, VEGFC, VEGFD, PGF, PRKAR1A, PRKAR1B, PRKAR2A, PRKAR2B, PRKACA, PRKACB, PRKACG, CREB1, CREB3, CREB5, CREB3L1, CREB3L2, CREB3L3, CREB3L4, CREM, ATF1, ATF2, CAMP

Caption: cAMP-PKA-CREB signaling pathway
Paper: Scutellaria baicalensis Georgi stems and leaves flavonoids promote neuroregeneration and ameliorate memory loss in rats through cAMP-PKA-CREB signaling pathway based on network pharmacology and bioinformatics analysis. Yinhui Yao, et al. Heliyon. 2024 Mar 30;10(6). PMC10963208, F12
Pathway figure: Scutellaria baicalensis Georgi stems and leaves flavonoids promote neuroregeneration and ameliorate memory loss in rats through cAMP-PKA-CREB signaling pathway based on network pharmacology and bioinformatics analysis
